NMU: pathway-derived functional interactions
Reactome functional interaction network. Organism: Homo sapiens.

- NMU is acted on by [catalysis, shared input] CYSLTR1, CYSLTR2.
- NMU is functionally linked, without direction, to [same complex, shared input] GNA11, GNA14, GNA15, GNAI1, GNAI2, GNAI3, GNAQ, GNAT3, GNB1, GNG2, NMUR1, NMUR2.
- NMU is inhibited by (-) [inhibition] GPSM1, GPSM3.